A KEGG ortholog group

## Functional classification
- KEGG Orthology (KO) > Brite Hierarchies > Protein families: signaling and cellular processes > Two-component system
- Two-component system > Other families > NasS-NasT

This ortholog is two-component system, oxyanion-binding sensor.
KEGG ortholog K22067
Symbol: nasS

## Genes in model organisms
- Pseudomonas aeruginosa PAO1: PA1786

## Cross-references
- COG: COG0715

## References
- Luque-Almagro VM et al. Nitrogen oxyanion-dependent dissociation of a two-component complex that regulates bacterial nitrate assimilation. J Biol Chem 288:29692-702 (2013) PMID:24005668
- Romeo A et al. Transcriptional regulation of nitrate assimilation in Pseudomonas aeruginosa occurs via transcriptional antitermination within the nirBD-PA1779-cobA operon. Microbiology 158:1543-52 (2012) PMID:22493305
